A drug

## Properties
  Formula: C19H42N. Cl
  Exact mass: 319.3006
  Mol weight: 319.99

## Efficacy
  Antiseptic, Disinfectant

This drug is Cetrimonium chloride (BAN).
KEGG drug D07672
Also called: Surfaktivo (TN)

## Classification
  Anatomical Therapeutic Chemical (ATC) classification > D DERMATOLOGICALS > D08 ANTISEPTICS AND DISINFECTANTS > D08A ANTISEPTICS AND DISINFECTANTS > D08AJ Quaternary ammonium compounds > D08AJ02 Cetrimonium
  Anatomical Therapeutic Chemical (ATC) classification > R RESPIRATORY SYSTEM > R02 THROAT PREPARATIONS > R02A THROAT PREPARATIONS > R02AA Antiseptics > R02AA17 Cetrimonium

## Comment
  Quaternary ammonium compound
  ATC code: D08AJ02 R02AA17
  Chemical structure group: DG00427

## Cross-references
  CAS: 112-02-7
  PubChem: 51091974
  LigandBox: D07672
  J-GLOBAL: J237.193F
